Aluminum carbonate, basic (USAN)
KEGG drug D02844
Also called: Basaljel (TN)

[Properties]
- Formula: (CO3)3. 2Al
- Exact mass: 233.9173
- Mol weight: 233.99

[Efficacy]
- Antacid

[Class]
- Gastrointestinal agent
- DG01975  Agents for peptic ulcer
- DG01954  Antacid

[Classification]
- Drug groups > Gastrointestinal agent > DG01975  Agents for peptic ulcer > DG01954  Antacid

[Cross-references]
- CAS: 53547-27-6
- PubChem: 17397001
- LigandBox: D02844
